MNXR179612: RXNQT-4141

Reaction: GMP + beta-L-galactose 1-phosphate = GDP-beta-L-galactose
Not balanced or not checked.
Compounds:
- GMP (MNXM1101285; chebi:58115), C10H12N5O8P, charge -2, SMILES NC1=NC2=C(N=CN2[C@@H]2O[C@H](COP(=O)([O-])[O-])[C@@H](O)[C@H]2O)C(=O)N1
- beta-L-galactose 1-phosphate (MNXM739961; chebi:75522), C6H11O9P, charge -2, SMILES O=P([O-])([O-])O[C@H]1O[C@@H](CO)[C@@H](O)[C@@H](O)[C@@H]1O
- GDP-beta-L-galactose (MNXM728364; chebi:61454), C16H23N5O16P2, charge -2, SMILES NC1=NC2=C(N=CN2[C@@H]2O[C@H](COP(=O)([O-])OP(=O)([O-])O[C@H]3O[C@@H](CO)[C@@H](O)[C@@H](O)[C@@H]3O)[C@@H](O)[C@H]2O)C(=O)N1

The same reaction in each source database:
- ModelSEED rxn31052 (RXNQT-4141; reac_1262): GDP-L-galactose = GMP + L-Galactose 1-phosphate
